MET regulated signaling pathways implicated in the hallmarks of cancer
Role and Therapeutic Targeting of the HGF/MET Pathway in Glioblastoma. Nichola Cruickshanks, et al. Cancers (Basel). 2017 Jul;9(7):87. PMC5532623, Figure 2

MET regulated signaling pathways implicated in the hallmarks of cancer. MET activation initiates the following downstream pathways: (1) phosphoinositide 3-kinase (PI3K) signaling conferring enhanced survival, (2) RAS/mitogen-activated protein kinase (MAPK) Pathway signaling resulting in enhanced proliferation, cell motility and invasion, (3) Jun amino-terminal kinases (JNK)/signal transducer and activator of transcription (STAT) signaling, which contributes to cell transformation and (4) focal adhesion kinase (FAK) signaling leading to increased cell motility and invasion.

Candidate Homo sapiens genes, from OCR of the figure and alias matching: HGF, SRC, STAT3, CRK
